PLCB1 (Homo sapiens): relations recorded in HumanCyc
The pairs below are inferred automatically from reactions and complexes. Any citations are for those, not for the pair itself.

PLCB1 catalyses a step that follows the step catalysed by INPP5B [PMID 1718960]; INPP5E [PMID 10764818]; INPP5F [PMID 11274189]; INPP5J [PMID 10593988]; INPP5K [PMID 10753883]; OCRL [PMID 7761412]; SYNJ1 [PMID 8552192]; SYNJ2 [PMID 9388224]; TPTE2.
PLCB1 catalyses a step that precedes the step catalysed by AGK; CEPT1 [PMID 10191259]; DGAT1; DGAT2; DGKA [PMID 1333955, 1374290, 1376928, 1599430, 1644792, 1705565 and 24 more]; DGKB [PMID 1333955, 1374290, 1376928, 1599430, 1644792, 1705565 and 24 more]; DGKD [PMID 1333955, 1374290, 1376928, 1599430, 1644792, 1705565 and 24 more]; DGKE [PMID 1333955, 1374290, 1376928, 1599430, 1644792, 1705565 and 24 more]; DGKG [PMID 1333955, 1374290, 1376928, 1599430, 1644792, 1705565 and 24 more]; DGKH [PMID 1333955, 1374290, 1376928, 1599430, 1644792, 1705565 and 24 more]; DGKI [PMID 1333955, 1374290, 1376928, 1599430, 1644792, 1705565 and 24 more]; DGKK [PMID 1333955, 1374290, 1376928, 1599430, 1644792, 1705565 and 24 more]; DGKQ [PMID 1333955, 1374290, 1376928, 1599430, 1644792, 1705565 and 24 more]; DGKZ [PMID 1333955, 1374290, 1376928, 1599430, 1644792, 1705565 and 24 more]; INPP1 [PMID 8390685]; INPP5F [PMID 24076015]; LIPE [PMID 8812477]; MOGAT1; MOGAT3; SELENOI [PMID 17132865].
PLCB1 controls consumption of 1-phosphatidyl-1D-myo-inositol 4-phosphate.
PLCB1 controls production of 1D-myo-inositol 1,4-bisphosphate(4-).